Organism: Rickettsia prowazekii (strain Madrid E)

Sub-pathway: glutaryl-CoA from L-lysine
Step 6 of 6: Dihydrolipoyllysine-residue succinyltransferase component of 2-oxoglutarate dehydrogenase complex, gene sucB (RP179), UniProt Q9ZDY4, EC 2.3.1.61
  N(6)-[(R)-dihydrolipoyl]-L-lysyl-[protein] + succinyl-CoA = N(6)-[(R)-S(8)-succinyldihydrolipoyl]-L-lysyl-[protein] + CoA [RHEA:15213]
  Cofactors: (R)-lipoate
  Function: E2 component of the 2-oxoglutarate dehydrogenase (OGDH) complex which catalyzes the second step in the conversion of 2-oxoglutarate to succinyl-CoA and CO(2).

Pathway: L-lysine degradation via saccharopine pathway (amino-acid degradation) in Rickettsia prowazekii (strain Madrid E).
